Reaction: lactoyl-CoA:propanoate CoA-transferase
KEGG reaction R01449

Equation:
Lactoyl-CoA + Propanoate <=> (S)-Lactate + Propanoyl-CoA

Compounds:
- Propanoyl-CoA (C00100, C24H40N7O17P3S)
- Propanoate (C00163, C3H6O2)
- (S)-Lactate (C00186, C3H6O3)
- Lactoyl-CoA (C00827, C24H40N7O18P3S)

Substrate-product pairs:
- Propanoyl-CoA / Propanoate (RC00014)
- (S)-Lactate / Lactoyl-CoA (RC00137)

Pathways:
- Propanoate metabolism (map00640)
- Metabolic pathways (map01100)

Enzymes:
- propionate CoA-transferase (EC 2.8.3.1)

Orthologs:
- propionate CoA-transferase (pct, K01026)
